NLRP3 inflammasome regulates the caspase-1 dependent maturation and secretion of pro-inflammatory cytokines
Inflammasomes: Molecular Regulation and Implications for Metabolic and Cognitive Diseases. Alexander J.S. Choi, et al. Mol Cells. 2014 Jun 30;37(6):441-448. PMC4086337, Fig. 1

The NLRP3 inflammasome regulates the caspase-1 dependent maturation and secretion of pro-inflammatory cytokines. Activation of the NLRP3 inflammasome typically requires a bimodal signaling pathway. A Toll-like receptor (TLR)-dependent priming step activates the NF-κB-dependent transcription of NLRP3 and the pro-forms of the pro-inflammatory cytokines (i.e., IL-1β and IL-18). A second signal involves the activation of the P2X7R receptor by stimulation with exogenous ATP, which triggers potassium ion (K+) efflux. Oligomerization of NLRP3 is followed by recruitment of the adaptor molecule ASC and the pro-form of caspase-1, leading to the activation (cleavage) of caspase-1. Activated caspase-1 in turn catalyzes the cleavage of IL-1β and IL-18. The NLRP3 inflammsome may be activated by agents that cause mitochondrial dysfunction, leading to the generation of mitochondrial reactive oxygen species (ROS). Furthermore, the NLRP3 inflammasome may be activated by particulates such as monosodium urate or silica, in a mechanism that may involve disruption of the lysosomes.

Automatic matches of the figure's words to Homo sapiens gene names (unchecked): TLR4, NLRP3, IL1B
